PRB1 (proline-rich protein BstNI subfamily 1)
Signalling relations curated in SPIKE. Organism: Homo sapiens.

- Interacts with: PML [PMID 12915590]